1-keto-2-phosphorylethylphosphonate (cpd23664) in ModelSEED biochemistry

formula C2H2O8P2, charge -4, mass 220.0; SMILES O=C(COP(=O)([O-])[O-])P(=O)([O-])[O-]; InChIKey NXRMEXANZIDLKA-UHFFFAOYSA-J

Synonyms: 1-oxo-2-phosphorylethylphosphonate; OP-EP

MetaCyc CPD-12970

Consumed in:
- NADH + 2 H+ + 1-keto-2-phosphorylethylphosphonate => NAD + 1-hydroxy-2-phosphorylethylphosphonate (rxn22311, EC 1.1.1.-)
- L-Glutamate + H+ + 1-keto-2-phosphorylethylphosphonate => 2-Oxoglutarate + 1-amino-2-phosphorylethylphosphonate (rxn22312, EC 2.6.1.-)